11-oxo-delta(8)-tetrahydrocannabinol
Mus musculus, Comparative Toxicogenomics Database, MeSH C020443

Interactions in context:
- CYP2C29 results in increased oxidation of 11-oxo-delta(8)-tetrahydrocannabinol (PMID 8394082)
